MNXR176161: 3-hydroxyacyl-CoA-acyl carrier protein transferase

Reaction: D-3-HYDROXYACYL-COA (MNXM507454) + ACP (MNXM740696) = CoA (MNXM727276) + (R)-3-Hydroxyacyl-[acyl-carrier protein] (MNXM738489)
Not balanced or not checked.
Compounds:
- D-3-HYDROXYACYL-COA (MNXM507454; seedM:cpd26802), C25H37N7O18P3S*, charge -4, SMILES [*]C[C@@H](O)CC(=O)SCCNC(=O)CCNC(=O)[C@H](O)C(C)(C)COP(=O)([O-])OP(=O)([O-])OC[C@H]1O[C@@H](N2C=NC3=C(N)N=CN=C32)[C@H](O)[C@@H]1OP(=O)([O-])[O-]
- ACP (MNXM740696; seedM:cpd11493)
- CoA (MNXM727276; chebi:57287), C21H32N7O16P3S, charge -4, SMILES CC(C)(COP(=O)([O-])OP(=O)([O-])OC[C@H]1O[C@@H](N2C=NC3=C2N=CN=C3N)[C@H](O)[C@@H]1OP(=O)([O-])[O-])[C@@H](O)C(=O)NCCC(=O)NCCS
- (R)-3-Hydroxyacyl-[acyl-carrier protein] (MNXM738489; seedM:cpd11836)
EC numbers: 2.4.1.-

The same reaction in each source database:
- ModelSEED rxn22134 (3-hydroxyacyl-CoA-acyl carrier protein transferase; RXN-11785.c): CoA + (R)-3-Hydroxyacyl-[acyl-carrier protein] = ACP + D-3-HYDROXYACYL-COA
